MNXR135632: R07750

Reaction: (+)-pisatin (MNXM741714) = (+)-6a-hydroxymaackiain (MNXM97173)
Not balanced or not checked.

The same reaction in each source database:
- ModelSEED rxn07564 (R07750): (+)-6a-Hydroxymaackiain = Pisatin
